Pathway figure: Lower microbial diversity and dysregulated bacterial metabolic pathways accentuate systemic inflammation in HIV infection
Paper: Gut microbial diversity in HIV infection post combined antiretroviral therapy: a key target for prevention of cardiovascular disease. Mohamed El-Far, et al. Curr Opin HIV AIDS. 2018 Jan;13(1):38-44. PMC5718258, F1

Caption: Lower microbial diversity and dysregulated bacterial metabolic pathways accentuate systemic inflammation in HIV infection. Panel (a) under steady state conditions, gut lumen contains a significant diversity of bacterial communities that differ between individuals but remain relatively stable within single individual. Intact gut epithelium together with normal innate responses mediated by macrophages and dendritic cells, as well as with the Th17 normal T-cell functions (production of IL-17A and IL-17F, IL-22 and induction of antimicrobial proteins such as defensins), protects against microbial translocation and further inflammation. Panel (b) under HIV infection, gut epithelium integrity is compromised by epithelial cell death through apoptosis [] and weakened tight junctions between cells [] thus leading to enhanced translocation of microbes and microbial products. Together with the HIV-mediated depletion of Th17 cells [] and enhanced expression of cytokines such as IL-32 [] that amplifies the inflammatory process, this induces a persistent activation of immune cells and high levels of inflammatory cytokines in circulation. The compromised gut immune response is associated with a decrease in the diversity of microbiota composition and a dysregulated metabolism (lower production of certain amino acids such as proline, phenylalanine and lysine and accelerated catabolism of others such as tryptophan) []. Accelerated tryptophan catabolism leads to increase in the kynurenine pathway, which is involved in the decrease of Th17 cell levels, thus further promoting a biased mucosal immunity. Dysregulated microbial metabolism also leads to increase in the trimethylamine [], a precursor for trimethylamine-N-oxide, a molecule involved in thrombosis risk []. Ag, antigen; DC, dendritic cells; EC, epithelial cells.
